MNXR178999: TRANS-RXNAVI-26732.ce.brachyexp.SORBITOL_SORBITOL

Reaction: H(+) [side 1] + ADP [side 1] + D-sorbitol [side 1] + phosphate [side 1] = ATP [side 1] + D-sorbitol [side 2] + H2O [side 1]
Mass and charge balanced. Transport between compartments.
Compounds:
- H(+) (MNXM1; mnx:PROTON), H, charge 1, SMILES [H+]
- ADP (MNXM40333; chebi:456216), C10H12N5O10P2, charge -3, SMILES NC1=NC=NC2=C1N=CN2[C@@H]1O[C@H](COP(=O)([O-])OP(=O)([O-])[O-])[C@@H](O)[C@H]1O
- D-sorbitol (MNXM736685; chebi:17924), C6H14O6, charge 0, SMILES OC[C@@H](O)[C@@H](O)[C@H](O)[C@@H](O)CO
- phosphate (MNXM9; chebi:43474), HO4P, charge -2, SMILES [H]OP(=O)([O-])[O-]
- ATP (MNXM3; chebi:30616), C10H12N5O13P3, charge -4, SMILES NC1=NC=NC2=C1N=CN2[C@@H]1O[C@H](COP(=O)([O-])OP(=O)([O-])OP(=O)([O-])[O-])[C@@H](O)[C@H]1O
- H2O (WATER; mnx:WATER), H2O, charge 0, SMILES [H]O[H]
EC numbers: 7.5.2.M2

The same reaction in each source database:
- MetaCyc RXN-23379: ATP [inside] + D-sorbitol [outside] + H2O [inside] => ADP [inside] + phosphate [inside] + D-sorbitol [inside] + H+ [inside]
- ModelSEED rxn29779 (TRANS-RXNAVI-26732.ce.brachyexp.SORBITOL_SORBITOL): H2O [inside] + ATP [inside] + Sorbitol [outside] = ADP [inside] + Phosphate [inside] + H+ [inside] + Sorbitol [inside]
